The structure of translation initiation factor 3

Organism: Plasmodium falciparum 3D7
Source: Malaria Parasite Metabolic Pathways (MPMP)

Roles in the map and the genes that fill them:
- eukaryotic translation initiation factor 3 subunit a: PF3D7_1212700 (eukaryotic translation initiation factor 3 subunit A, putative)
- eukaryotic translation initiation factor 3 subunit b, putative: PF3D7_0517700 (eukaryotic translation initiation factor 3 subunit B, putative); PF3D7_1034600 (translation initiation factor IF-3, putative)
- eukaryotic translation initiation factor 3 subunit c, putative: PF3D7_1206200 (eukaryotic translation initiation factor 3 subunit C, putative)
- eukaryotic translation initiation factor 3 subunit d, putative: PF3D7_1007900
- eukaryotic translation initiation factor 3 subunit e, putative: PF3D7_0528200 (eukaryotic translation initiation factor 3 subunit E, putative)
- eukaryotic translation initiation factor 3 subunit f, putative: PF3D7_0918300 (eukaryotic translation initiation factor 3 subunit F, putative)
- eukaryotic translation initiation factor 3 subunit g, putative: PF3D7_0815600 (eukaryotic translation initiation factor 3 subunit G, putative)
- eukaryotic translation initiation factor 3 subunit k, putative, eif3k: PF3D7_0310600 (SAC3/GNAP family-related protein, putative)
- eukaryotic translation initiation factor 3 subunit L, putative: PF3D7_0612100
- translation initiation factor IF-3: PF3D7_0825200

Category: Genetic Information Processing > Translation
